1-(1Z-hexadecenyl)-sn-glycero-3-phosphocholine (cpd40372) in ModelSEED biochemistry

formula C24H50NO6P, charge 0; SMILES CCCCCCCCCCCCCC/C=C\OC[C@@H](O)COP(=O)([O-])OCC[N+](C)(C)C; InChIKey HTZINLFNXLXRBC-CQLBIITFSA-N

Synonyms: (2R)-3-[(1Z)-hexadec-1-en-1-yloxy]-2-hydroxypropyl 2-(trimethylammonio)ethyl phosphate; 1-(1-Enyl-palmitoyl)-glycero-3-phosphocholine; 1-(1-enyl-palmitoyl)-GPC; GPC(P-16:0); LPC P-16:0/0:0; LPC(P-16:0/0:0); LysoPC P-16:0/0:0; LysoPC(P-16:0/0:0)

ChEBI 73850

Formed in:
- H2O + 1-O-(1Z)-hexadecenyl-2 (5Z,8Z,11Z,14Z)-eicosatetraenoyl-sn-glycero-3-phosphocholine => H+ + Arachidonate + 1-(1Z-hexadecenyl)-sn-glycero-3-phosphocholine (rxn51204)
- H2O + 1-O-(1Z-hexadecenyl)-2-(9Z-octadecenoyl)-sn-glycero-3-phosphocholine => H+ + Oleate + 1-(1Z-hexadecenyl)-sn-glycero-3-phosphocholine (rxn56252)